Caption: a) HRAS-GAL1 and KRAS-GAL3 coupling support downstream RAS oncogenic signaling. b) Schematic of predicted effects of anti-Galectin treatments in H- and KRAS cancers. Galectin-1 inhibition using OTX008 or other GAL1 inhibitors results in loss of HRAS at the lipid ordered/disordered domain borders, and disruption of MAPK mitogenic signaling. GAL3 inhibition with modified citrus pectin, GSC-100, or other inhibitors blocks MAPK signaling by destabilizing KRAS membrane retention. Some PI3K signal output is retained by these treatments. c) Predicted effects of dual inhibition of Galectins and mTOR. Rapamycin or rapalog treatment potently reduces mTOR survival signaling. Combinatorial pathway inhibition blocks MAPK and PI3K signaling by RAS, resulting in an additive anti-tumor effect over either monotherapy.
Paper: Concepts and advances in cancer therapeutic vulnerabilities in RAS membrane targeting. James V. Michael, et al. Semin Cancer Biol. ;54:121-130. PMC5984110, F2
Pathway figure: Concepts and advances in cancer therapeutic vulnerabilities in RAS membrane targeting
